NPW (Homo sapiens): relations recorded in Comparative Toxicogenomics Database
Gene-to-gene relations here were derived automatically, often by joining two papers through a shared chemical. They need not mean that one gene acts on the other.

NPW is affected by 17beta-estradiol [PMID 31614463]; Resveratrol [PMID 23557933]; all-trans-retinoic acid [PMID 33167477]; benzo[a]pyrene [PMID 27901495]; bisphenol A [PMID 25912373, 30816183, 32528016]; endocannabinoid [PMID 30102254]; genistein [PMID 20884965]; obeticholic acid [PMID 27939613]; valproic acid [PMID 25979313].
NPW is in a complex with NPBWR1.